Relations of Homo sapiens EAPP in Comparative Toxicogenomics Database, through Pathway Commons
This database curates links between chemicals and genes. Its gene-to-gene pairs are inferred by rule, often only because both genes are linked to the same chemical, so the cited papers may not show a direct effect.

EAPP has its expression controlled by INS [PMID 28628672].
EAPP is affected by 17beta-estradiol [PMID 27026707]; 3-isobutyl-1-methyl-7H-xanthine [PMID 28628672]; 4,4'-sulfonyldiphenol [PMID 28628672]; FR900359 [PMID 37730182]; N(alpha)-methyl-L-tryptophan [PMID 31054353]; acrylamide [PMID 32763439]; benzo[a]pyrene [PMID 27901495]; bisphenol F [PMID 28628672]; coumarin [PMID 35688186]; dexamethasone [PMID 28628672]; dicrotophos [PMID 28302478]; doxorubicin [PMID 29803840]; ethyl methanesulfonate [PMID 23649840]; formaldehyde [PMID 23649840]; indometacin [PMID 28628672]; methyl methanesulfonate [PMID 23649840]; ozone [PMID 35430440]; paracetamol [PMID 22230336]; rotenone [PMID 33512557]; sodium arsenite [PMID 21925251].